Automatic matches of the figure's words to Homo sapiens gene names (unchecked): GPX4, SAT1, LPCAT3, ACSL4, ALOX15, KEAP1, HSPB1, IREB2, ATG7, ATG5, NCOA4

Caption: The mechanisms and signaling pathways regulate the metabolisms of glutathione/GPX4, iron, and lipid in ferroptosis. The hallmarks of ferroptosis include the loss of lipid peroxide repair capacity by the phospholipid hydroperoxidase GPX4, the availability of redox-active iron, and oxidation of PUFA-containing phospholipids, which are regulated by the following signaling pathways. 1. Glutathione/GPX4 signaling pathways. The synthesis of tripeptide GSH protects cells from ferroptotic death, in that GSH is essential: (i) for the maintenance of the level of GPX4 through the exchange of glutamate and cystine via cystine/glutamate antiporter system Xc-, and (ii) for the functional activity of GPX4 to reduce lipid hydroperoxides (L-OOH) to lipid alcohols (L-OH), resulting in the prevention of the iron (Fe2+)-dependent formation of toxic lipid ROS. The inhibition of system Xc- or inhibition of GSH synthesis should result in lipid peroxides accumulation and ferroptotic cell death through inactivating GPX4. In addition, the mevalonate pathway, sulfur transfer pathway, glutamine pathway, and p53 signaling axis are also involved in the regulation of GPX4 activity and function. 2. Iron metabolic signaling pathway. Iron metabolism includes iron uptake (transferrin receptor), iron export (ferroportin), iron storing (ferritin), and ferritinophagy mediated by lysosome and NCOA4. Abnormal iron metabolism could induce iron overload resulting in lipid ROS production via the Fenton reaction. In addition, ferritin can be regulated by the ATG5-ATG7 and NCOA4 pathways as well as and IREB2. Furthermore, iron metabolism can be regulated by p62-Keap1-NRF2 and HSPB1 signaling pathways. 3. Lipid metabolic signaling pathway. Ferroptosis can be caused by an abnormal accumulation of lipid peroxidation, which is the archetype free radical chain reaction formally resulting in the insertion of O2 into a C-H bond in the oxidizable free PUFAs. PUFAs can be transformed into PUFA-PEs by two enzymes, including ACSL4 for synthesizing PEs and LPCAT3 for lipid remodeling. PUFAs can also be oxidized to phospholipid hydroperoxides by LOXs. In addition, recent studies show that VDACs and the FSP1-CoQ10-NAD(P)H pathways exist as an independent parallel system that works cooperatively with GPX4/glutathione to regulate lipid peroxidation and ferroptosis. GSH: glutathione; TFR1: transferrin receptor 1; Fpn: ferroportin; NCOA4: nuclear receptor coactivator 4; DMT1: divalent metal transporter 1; ATG5: autophagy protein 5; ATG7: autophagy-related protein 7; IREB2: iron-responsive element-binding protein 2; HO-1: heme oxygenase 1; Nrf2: nuclear factor-erythroid factor 2-related factor 2; LIP: labile iron pool; PUFAs: polyunsaturated fatty acids; ACSL4: acyl-CoA synthetase long-chain family member 4; LPCAT3: lysophosphatidylcholine acyltransferase 3; PEs: phosphatidylethanolamines; LOXs: lipoxygenases; ALOX15: arachidonate lipoxygenase 15; VDACs: voltage-dependent anion channels.
Paper: Abnormal Iron and Lipid Metabolism Mediated Ferroptosis in Kidney Diseases and Its Therapeutic Potential. Xiaoqin Zhang, et al. Metabolites. 2022 Jan;12(1):58. PMC8779729, F1
Pathway figure: Abnormal Iron and Lipid Metabolism Mediated Ferroptosis in Kidney Diseases and Its Therapeutic Potential
